Reactions and enzymes of one metabolic pathway
- aspartate transaminase (EC 2.6.1.1) [Homo sapiens GOT1L1, GOT1, GOT2; Mus musculus Got1l1, Got1, Got2; Saccharomyces cerevisiae S288C AAT2, AAT1; Escherichia coli K-12 aspC; Arabidopsis thaliana ASP1, ASP2, ASP3, ASP4, ASP5, PAT; Bacillus subtilis subsp. subtilis str. 168 aspB, yhdR]; 4-aminobutyrate-2-oxoglutarate transaminase (EC 2.6.1.19) [Homo sapiens ABAT; Mus musculus Abat; Saccharomyces cerevisiae S288C UGA1; Escherichia coli K-12 gabT, puuE; Bacillus subtilis subsp. subtilis str. 168 gabT]; alanine transaminase (EC 2.6.1.2) [Homo sapiens GPT, GPT2; Mus musculus Gpt, Gpt2; Saccharomyces cerevisiae S288C ALT1; Escherichia coli K-12 alaA, alaC; Arabidopsis thaliana ALAAT1, ALAAT2, GGAT1, GGAT2]; 2-aminoadipate transaminase (EC 2.6.1.39) [Homo sapiens AADAT; Mus musculus Aadat; Saccharomyces cerevisiae S288C ARO8]; branched-chain-amino-acid transaminase (EC 2.6.1.42) [Homo sapiens BCAT1, BCAT2; Mus musculus Bcat1, Bcat2; Saccharomyces cerevisiae S288C BAT1, BAT2; Escherichia coli K-12 ilvE; Arabidopsis thaliana BCAT1, BCAT2, BCAT3, BCAT5, BCAT6; Bacillus subtilis subsp. subtilis str. 168 ilvE, ilvK]; tyrosine transaminase (EC 2.6.1.5) [Homo sapiens TAT; Mus musculus Tat; Arabidopsis thaliana ISS1, TAT]; aromatic-amino-acid transaminase (EC 2.6.1.57) [Saccharomyces cerevisiae S288C ARO8, ARO9; Escherichia coli K-12 tyrB]; cysteine-conjugate transaminase (EC 2.6.1.75); aspartate-prephenate aminotransferase (EC 2.6.1.78) [Arabidopsis thaliana PAT]; glutamate-prephenate aminotransferase (EC 2.6.1.79) [Arabidopsis thaliana PAT]: L-aspartate + 2-oxoglutarate = oxaloacetate + L-glutamate
   note: natural substrates
   ids: KEGG R00355; MetaCyc ASPAMINOTRANS-RXN,RXN-13697; SABIO-RK 825; BRENDA BR47671,BS377429
- aspartate ammonia-lyase (EC 4.3.1.1) [Escherichia coli K-12 aspA; Bacillus subtilis subsp. subtilis str. 168 ansB]; methylaspartate ammonia-lyase (EC 4.3.1.2): L-aspartate = fumarate + NH3
   note: natural substrates
   ids: KEGG R00490; MetaCyc ASPARTASE-RXN; SABIO-RK 922; BRENDA BR481
Gene names in square brackets are Swiss-Prot proteins with that EC number.

Pathway: L-glutamate degradation II (MetaCyc pathway; reactions matched in BKMS-react)